Metabolically important reactions and side reactions involved in the metabolism of 2-oxosuccinamate (2-OSM) (A) and 2-oxoglutaramate (2-OGM) (B)
The Enzymology of 2-Hydroxyglutarate, 2-Hydroxyglutaramate and 2-Hydroxysuccinamate and Their Relationship to Oncometabolites. Vivek A. Hariharan, et al. Biology (Basel). 2017 Jun;6(2):24. PMC5485471, F2

Metabolically important reactions and side reactions involved in the metabolism of 2-oxosuccinamate (2-OSM) (A) and 2-oxoglutaramate (2-OGM) (B). The asparaginase II pathway (bottom of panel A) and the glutaminase II pathway (bottom of panel B) may be regarded as major metabolic pathways for l-asparagine and l-glutamine, respectively. On the other hand, excessive formation of l-2-HSM and l-2-HGM as side reactions may be regarded as metabolic mistakes, so that repair pathways for their conversion to metabolically useful l-malate/oxaloacetate (Panel A) and 2-OG (Panel B) are required. Not shown is the formation of d-2-HG by mutant IDHs and the possible utilization of this compound as a substrate of GS (Gln Synthetase). For clarity, some cofactors and co-substrates have been omitted from the diagram.
